relaxin family peptide receptor 3
KEGG ortholog K08397
Symbol: RXFP3, RLN3R1

[Pathways]
Neuroactive ligand-receptor interaction (map04080)
Relaxin signaling pathway (map04926)

[Functional classification]
KEGG Orthology (KO) > Brite Hierarchies > Protein families: signaling and cellular processes > G protein-coupled receptors
G protein-coupled receptors > Rhodopsin family > Peptide > Relaxin

[Genes in model organisms]
Homo sapiens (human): RXFP3
Mus musculus (house mouse): Rxfp3
Rattus norvegicus (rat): Rxfp3
Danio rerio (zebrafish): rxfp3.3a3, rxfp3.2b, rxfp3.3a1, rxfp3.2a, rxfp3.3a2, rxfp3.3b, rxfp3

[Cross-references]
TC: 9.A.14.13.11 9.A.14.13.21

[References]
Liu C et al. Identification of relaxin-3/INSL7 as an endogenous ligand for the orphan G-protein-coupled receptor GPCR135. J Biol Chem 278:50754-64 (2003) doi:10.1074/jbc.M308995200
